Pathway: pyridoxal 5'-phosphate salvage
Organism: Acinetobacter baylyi (strain ATCC 33305 / BD413 / ADP1)

Class: Cofactor metabolism

Sub-pathway: pyridoxal 5'-phosphate from pyridoxamine 5'-phosphate
Step 1 of 1: Pyridoxine/pyridoxamine 5'-phosphate oxidase, gene pdxH (ACIAD3501), UniProt Q6F718, EC 1.4.3.5
  pyridoxamine 5'-phosphate + O2 + H2O = pyridoxal 5'-phosphate + H2O2 + NH4(+) [RHEA:15817]
  pyridoxine 5'-phosphate + O2 = pyridoxal 5'-phosphate + H2O2 [RHEA:15149]
  Cofactors: FMN
  Evidence for the pathway: by sequence model

Sub-pathway: pyridoxal 5'-phosphate from pyridoxine 5'-phosphate
Step 1 of 1: Pyridoxine/pyridoxamine 5'-phosphate oxidase, gene pdxH (ACIAD3501), UniProt Q6F718, EC 1.4.3.5
  pyridoxamine 5'-phosphate + O2 + H2O = pyridoxal 5'-phosphate + H2O2 + NH4(+) [RHEA:15817]
  pyridoxine 5'-phosphate + O2 = pyridoxal 5'-phosphate + H2O2 [RHEA:15149]
  Cofactors: FMN
  Evidence for the pathway: by sequence model
